Hepatitis C and hepatocellular carcinoma
Homo sapiens pathway, WikiPathways WP3646
Classified as: disease pathway; hepatocellular carcinoma

Pathway model based on hub miRNAs and their putative targets from network analysis.
* From a set of differentially expressed genes in both chronic HCV (hepatitis C virus) and HCC (hepatocellular carcinoma) samples, a protein-protein network was constructed using STRING and GeneMANIA.
* After topological analysis and network visualization in Cytoscape, the top hub genes were identified.
* miRNAs related to hub genes were identified using miRTarBase server and combined with the PPI network to constructed a miRNA-Hubgene network.

Based on Figure 4 from Poortahmasebi et al, How Hepatitis C Virus Leads to Hepatocellular Carcinoma: A Network-Based Study. 

Proteins on this pathway have targeted assays available via the CPTAC Assay Portal.

Steps of the pathway (the order is not curated; it follows the arrows of the diagram):
1. MIR34A inhibits (LEF1, HNF1A)
2. (LEF1, HNF1A) leads to BIRC5
3. (LEF1, HNF1A) leads to (CCND1, MYC, JUN)
4. BIRC5 inhibits CASP9
5. CASP9 leads to [Apoptosis]
6. (CCND1, MYC, JUN) leads to [Cell proliferation]
7. MIR744 inhibits FRZB
8. FRZB -- [WNT signaling]
9. [WNT signaling] leads to (LEF1, HNF1A) (dashed line)
10. MIR155 inhibits PODXL
11. PODXL leads to MMP1
12. PODXL -- [MAPK signaling]
13. PODXL leads to [Cell proliferation]
14. MMP1 leads to [Angiogenesis]
15. [MAPK signaling] leads to MAPK3 (dashed line)
16. MAPK3 leads to MYC
17. MYC leads to [Cell proliferation]
18. MIR34A inhibits MYOF
19. MYOF leads to VEGFA
20. VEGFA leads to [Angiogenesis]
21. (MIR34A, MIR155) inhibits RRM2
22. RRM2 leads to [Cell cycle progression]
23. MIR34A inhibits BIRC3
24. BIRC3 inhibits (CASP3, CASP9, CASP7)
25. (CASP3, CASP9, CASP7) leads to [Apoptosis]
26. MIR155 inhibits IL6
27. MIR155 inhibits IL8 (CXCL8)
28. MIR155 inhibits COL4A2
29. IL6 leads to IL6R
30. IL6R leads to JAK1
31. JAK1 leads to STAT3
32. JAK1 leads to AKT1
33. STAT3 leads to HIF1A
34. HIF1A leads to VEGFA
35. AKT1 leads to E2F2
36. AKT1 inhibits CDKN1A
37. AKT1 leads to BRCA1
38. AKT1 leads to PTPN11
39. E2F2 leads to RRM2
40. CDKN1A leads to [Apoptosis]
41. BRCA1 leads to [DNA repair]
42. PTPN11 leads to GRB2
43. GRB2 leads to SOS1
44. SOS1 -- [MAPK signaling]
45. [MAPK signaling] leads to BCL2L1 (dashed line)
46. [MAPK signaling] leads to (CCND1, MYC) (dashed line)
47. BCL2L1 inhibits [Apoptosis]
48. (CCND1, MYC) leads to [Cell proliferation]
49. IL8 (CXCL8) leads to CXCR1
50. CXCR1 -- [PI3K signaling]
51. [PI3K signaling] leads to AKT1 (dashed line)
52. COL4A2 leads to Cell migration
53. COL4A2 -- [NFKB1 signaling]
54. [NFKB1 signaling] leads to NFKB1 (dashed line)
55. NFKB1 leads to (CCND1, BIRC3, BCL2L1)
56. NFKB1 leads to (PTGS2, NOS2)
57. (CCND1, BIRC3, BCL2L1) inhibits [Apoptosis]
58. (PTGS2, NOS2) leads to [Angiogenesis]
59. (MIR24-1, MIR24-2) inhibits BRCA1
60. (MIR92A1, MIR92A2) inhibits UCHL1
61. UCHL1 leads to TP53
62. TP53 leads to [Apoptosis]
63. MIR34A inhibits CD44
64. CD44 leads to CTTN
65. CD44 leads to VAV2
66. CTTN -- [MAPK signaling]
67. [MAPK signaling] leads to Cell growth and survival (dashed line)
68. VAV2 leads to RAC1
69. VAV2 leads to MAPK8
70. RAC1 -- [Cytoskeleton activation]
71. [Cytoskeleton activation] leads to Cell growth and survival (dashed line)
72. MAPK8 leads to JUN
73. JUN leads to (VEGFA, CCND1, IL8 (CXCL8), MMP1)
74. (VEGFA, CCND1, IL8 (CXCL8), MMP1) leads to ([Cell migration], [Angiogenesis], [Cell proliferation]) (dashed line)
75. (MIR24-1, MIR24-2, MIR744) inhibits TGFB1
76. TGFB1 leads to TGFBR1
77. TGFBR1 -- [MAPK signaling]
78. TGFBR1 leads to (SMAD3, SMAD4)
79. [MAPK signaling] leads to MAPK14 (dashed line)
80. MAPK14 leads to [Apoptosis]
81. (SMAD3, SMAD4) leads to (FASLG, CDKN1A, TNFSS10 (FASLG))
82. (SMAD3, SMAD4) inhibits MYC
83. (FASLG, CDKN1A, TNFSS10 (FASLG)) leads to [Apoptosis]
84. MIR155 inhibits JUN

Gene products (56): BIRC3, MAPK14, RRM2, VEGFA, FASLG, COL4A2, RAC1, BCL2L1, CXCR1, BIRC5, MIR34A, VAV2, STAT3, PODXL, PTPN11, UCHL1, MAPK3, CCND1, FRZB, TP53, JAK1, CXCL8, MMP1, MIR744, NFKB1, AKT1, MYOF, IL6R, LEF1, BRCA1, CD44, IL6, SOS1, CASP9, TGFB1, CTTN, SMAD3, PTGS2, E2F2, GRB2, HIF1A, MYC, CASP3, CDKN1A, HNF1A, JUN, CASP7, MIR155, MIR24-1, MIR24-2, MIR92A1, MIR92A2, NOS2, MAPK8, SMAD4, TGFBR1

Linked pathways: Angiogenesis; WNT signaling; PI3K signaling; Cell cycle progression; NFKB1 signaling; Cell proliferation; MAPK signaling; DNA repair; Cytoskeleton activation; Cell migration; Apoptosis
References:
- Poortahmasebi V et al. (2016) How Hepatitis C Virus Leads to Hepatocellular Carcinoma: A Network-Based Study. Hepat Mon. PMID 27148389